Equation: terpentedienyl diphosphate = terpentetriene + diphosphate
Left side:
- terpentedienyl diphosphate [terpentedienyl diphosphate(3−)]: CHEBI:58821; formula C20H33O7P2, charge -3; SMILES CC1=CCC[C@H]2[C@](C)(CC/C(C)=C/COP(=O)([O-])OP(=O)([O-])[O-])[C@H](C)CC[C@]12C
Right side:
- terpentetriene: CHEBI:50302; formula C20H32, charge 0; SMILES C=CC(=C)CC[C@]1(C)[C@H](C)CC[C@]2(C)C(C)=CCC[C@@H]12
- diphosphate [diphosphate(3−)]: CHEBI:33019; formula HO7P2, charge -3; SMILES O=P([O-])([O-])OP(=O)([O-])O
Reaction SMILES (left to right): [H][C@@]12CCC=C(C)[C@@]1(C)CC[C@@H](C)[C@@]2(C)CC/C(C)=C/COP(=O)([O-])OP(=O)([O-])[O-]>>[H][C@@]12CCC=C(C)[C@@]1(C)CC[C@@H](C)[C@@]2(C)CCC(=C)C=C.O=P([O-])([O-])OP(=O)([O-])O
Status: approved, chemically balanced.

Enzymes curated in Swiss-Prot (1 proteins, 1 organisms):
- Kitasatospora griseola (Streptomyces griseolosporeus): cyc2 (Q9AJE3; experimental; PMID:12138123)

Literature: PMID:12839434, PMID:12138123, PMID:11567009

Enzyme classification: EC 4.2.3.36, terpentetriene synthase
Gene Ontology function: GO:0052679 terpentetriene synthase activity
Cross-references: MetaCyc RXN-9455; KEGG R09684
Rhea entry RHEA:25617.
